Relations of Homo sapiens HDGFL1 in Comparative Toxicogenomics Database, through Pathway Commons
Gene-to-gene relations here were derived automatically, often by joining two papers through a shared chemical. They need not mean that one gene acts on the other.

HDGFL1 is affected by 4,4'-sulfonyldiphenol [PMID 31601247]; Arsenic [PMID 25304211]; CGP 52608 [PMID 28238834]; aflatoxin B1 [PMID 27153756]; benzo[a]pyrene [PMID 27901495]; cadmium atom [PMID 35301059]; hydralazine [PMID 17183730]; valproic acid [PMID 17183730, 29154799].
HDGFL1 is in a complex with RORA.